Molecular pathways of cellular senescence
Cellular senescence: a promising strategy for cancer therapy. Seongju Lee, et al. BMB Rep. 2019 Jan;52(1):35-41. PMC6386234, F1

Molecular pathways of cellular senescence. DDR (DNA damage response) triggered by telomere erosion or OIS (oncogene-induced senescence) is mediated by ATM/CHK2 and ATR/CHK1, which blocks cell cycle progression via phosphorylation and stabilization of p53. Activated p53 induces transcription of CDK inhibitor p21CIP1encoded by CDKN1A, which inhibits CDK2 activity, thereby activating RB and inducing cell cycle arrest. In parallel, various stressors also induce expression of the CDKN2A locus, which consists of p14ARF, p16INK4a, and p15INK4B. p14ARF prevents p53 destabilization by degrading the MDM2 proto-oncogene. Meanwhile, p16INK4a and p15INK4B suppress CDK4 and CDK6, thereby eventually activating RB. PICS (PTEN loss-induced cellular senescence) also activates p53 through the mTOR pathway. Altogether, prolonged activation of the p53/p21CIP1 and p16INK4a/RB signaling pathways leads to hypophosphorylation of RB, which blocks the cell cycle in G1 phase, and ultimately causes cellular senescence. RS and SIPS indicate replicative senescence and stress-induced premature senescence, respectively.

Text mining of the figure suggests these Homo sapiens genes: ATR, ATM, MTOR, MDM2, CDK4, CDK2, CDK1
Text mining of the figure suggests these Mus musculus genes: rs, Atr, Atm, Mtor, Mdm2, Cdk4, Cdk2, Cdk1
